acetyl-CoA:17-O-deacetylvindoline 17-O-acetyltransferase
KEGG reaction R03230

Equation
Acetyl-CoA + Deacetylvindoline <=> CoA + Vindoline

Compounds
* CoA (C00010, C21H36N7O16P3S)
* Acetyl-CoA (C00024, C23H38N7O17P3S)
* Deacetylvindoline (C01091, C23H30N2O5)
* Vindoline (C01626, C25H32N2O6)

Substrate-product pairs
* CoA / Acetyl-CoA (RC00004)
* Deacetylvindoline / Vindoline (RC00055)

Pathways
* Indole alkaloid biosynthesis (map00901)
* Metabolic pathways (map01100)
* Biosynthesis of secondary metabolites (map01110)

Modules
* Vinblastine biosynthesis, geissoschizine => vinblastine (M00965)

Enzymes
* deacetylvindoline O-acetyltransferase (EC 2.3.1.107)

Orthologs
* deacetylvindoline O-acetyltransferase (DAT, K12698)

Cross-references
* RHEA: 24499
